Pathway figure: Importance of the Non Obese Diabetic (NOD) mouse model in autoimmune diabetes
Paper: PMC4765310
Possible Homo sapiens genes, matched automatically to the figure's text: MYD88, IRAK1, IRAK4, TRAF6, IRAK2, TAB2, TAB3, TRAF3, TBK1, IRF3, IRF7
